Caption: Schematic diagram of arachidonate metabolic cascade in liver inflammation and the intervention strategies. CCl4 activates AA metabolism and leads to increased M1-type macrophages and neutrophils, as well as elevated cytokines, chemokines and ROS levels in the liver. Oral administration of gigantol alleviates liver inflammation partly through inhibiting the JNK/cPLA2/12-LOX pathway. The image was created by using Adobe Illustrator CC 2019 (https://www.adobe.com/products/illustrator.html).
Paper: Gigantol ameliorates CCl4-induced liver injury via preventing activation of JNK/cPLA2/12-LOX inflammatory pathway. Yaru Xue, et al. Sci Rep. 2020;10:22265. PMC7746690, F8
Pathway figure: Arachidonate metabolic cascade in liver inflammation and the intervention strategies
